eya1 (ZFIN:ZDB-GENE-990712-18)
Organism: Danio rerio
Type: Gene Ontology causal activity model

Annotated activities:
- eya1 acts causally upstream of or within adenohypophysis development [PMID 16458879]
- eya1 acts causally upstream of or within otic vesicle morphogenesis [PMID 20956555]
- eya1 acts causally upstream of or within ear morphogenesis [PMID 9007244]
- eya1 acts causally upstream of or within inner ear morphogenesis [PMID 15572137]
- eya1 acts causally upstream of or within otolith development [PMID 9007244]